MNXR142911: Alpha L Arabinan exchange

Reaction: alpha-L-arabinan [side 1] = alpha-L-arabinan [side 2]
Mass and charge balanced. Transport between compartments.
Compounds:
- alpha-L-arabinan (MNXM41339; chebi:28351)

The same reaction in each source database:
- BiGG EX_Larab_e (Alpha L Arabinan exchange): Alpha L Arabinan C15H24O12 [model boundary] = Alpha L Arabinan C15H24O12 [extracellular]
